EC 1.1.1.195: cinnamyl-alcohol dehydrogenase (BRENDA) (part 5 of 7)

Protein in Streptomyces sp.: studied in [Nishimura 2011]
Substrates and products in Streptomyces sp.: 3-phenyl-1-propanol + NAD+ <=> 3-phenylpropanal + NADH + H+ [Nishimura 2011]; allyl alcohol + NAD+ <=> prop-2-enal + NADH + H+ [Nishimura 2011]; cinnamaldehyde + NADH + H+ <=> cinnamyl alcohol + NAD+ [Nishimura 2011]; cinnamyl alcohol + NADP+ <=> cinnamaldehyde + NADPH + H+ [Nishimura 2011]
Cofactors in Streptomyces sp.: NADPH is about 4000fold less effective than NADH [Nishimura 2011]; NAD+ [Nishimura 2011]; NADH [Nishimura 2011]
Inhibitors (-) in Streptomyces sp.: Fe3+ (1 mM, 74% residual activity) [Nishimura 2011]; iodoacetic acid (1 mM, 56% residual activity) [Nishimura 2011]; N-bromosuccimide (1 mM, 56% residual activity) [Nishimura 2011]; Zn2+ (1 mM, 80% residual activity) [Nishimura 2011]
KM in Streptomyces sp.: 0.052 mM for NAD+ (pH 8.0, 30°C) [Nishimura 2011]; 0.17 mM for cinnamyl alcohol (pH 8.0, 30°C) [Nishimura 2011]; 0.5 mM for allyl alcohol (pH 8.0, 30°C) [Nishimura 2011]; 0.92 mM for cinnamaldehyde (pH 8.0, 30°C) [Nishimura 2011]; 0.96 mM for 3-Phenyl-1-propanol (pH 8.0, 30°C) [Nishimura 2011]
kcat in Streptomyces sp.: 11.2 s-1 for 3-Phenyl-1-propanol (pH 8.0, 30°C) [Nishimura 2011]; 14.4 s-1 for cinnamaldehyde (pH 8.0, 30°C) [Nishimura 2011]; 18.1 s-1 for cinnamyl alcohol (pH 8.0, 30°C) [Nishimura 2011]; 19.9 s-1 for NAD+ (pH 8.0, 30°C) [Nishimura 2011]; 32.9 s-1 for allyl alcohol (pH 8.0, 30°C) [Nishimura 2011]
kcat/KM in Streptomyces sp.: 11.6 mM-1 s-1 for 3-Phenyl-1-propanol (pH 8.0, 30°C) [Nishimura 2011]; 15.6 mM-1 s-1 for cinnamaldehyde (pH 8.0, 30°C) [Nishimura 2011]; 66.5 mM-1 s-1 for allyl alcohol (pH 8.0, 30°C) [Nishimura 2011]; 106 mM-1 s-1 for cinnamyl alcohol (pH 8.0, 30°C) [Nishimura 2011]; 387 mM-1 s-1 for NAD+ (pH 8.0, 30°C) [Nishimura 2011]
Subunits in Streptomyces sp.: tetramer (4 * 35782, MALDI-TOF) [Nishimura 2011]
Molecular weight in Streptomyces sp.: 35782 Da (4 * 35782, MALDI-TOF) [Nishimura 2011]; 143000 Da (gel filtration) [Nishimura 2011]
pH optimum in Streptomyces sp.: 9.5 [Nishimura 2011]
Temperature optimum in Streptomyces sp.: 45 °C [Nishimura 2011]
pH stability in Streptomyces sp.: 5-9.5 (75 h, more than 80% of initial activity) [Nishimura 2011]
Thermal stability in Streptomyces sp.: 50 °C (pH 7.0, stable up to) [Nishimura 2011]
Names used in Streptomyces sp.: CADH I [Nishimura 2011]

Protein in Glycine max: var. Mandarin [Wyrambik 1975, Wyrambik 1979]
Reaction and mechanism in Glycine max: cinnamyl alcohol + NADP+ = cinnamaldehyde + NADPH + H+ (ordered bi-bi mechanism) [Wyrambik 1979]; cinnamyl alcohol + NADP+ = cinnamaldehyde + NADPH + H+ (A-specific enzyme) [Wyrambik 1979]
Substrates and products in Glycine max: 3,4-dimethoxycinnamyl alcohol + NADP+ <=> 3,4-dimethoxycinnamaldehyde + NADPH [Wyrambik 1975]; cinnamyl alcohol + NADP+ <=> cinnamaldehyde + NADPH [Wyrambik 1975]; coniferyl alcohol + NADP+ <=> coniferyl aldehyde + NADPH + H+ [Wyrambik 1975]; p-coumaryl alcohol + NADP+ <=> p-coumaraldehyde + NADPH [Wyrambik 1975]; sinapyl alcohol + NADP+ <=> sinapaldehyde + NADPH [Wyrambik 1975]
Cofactors in Glycine max: NADP+ [Wyrambik 1975]; NADPH [Wyrambik 1975]; NADP+ (A-specific) [Wyrambik 1979]
KM in Glycine max: 0.0017 mM for coniferaldehyde [Wyrambik 1975]; 0.0025 mM for cinnamaldehyde [Wyrambik 1975]; 0.0038 mM for NADP+ [Wyrambik 1975]; 0.0043 mM for sinapaldehyde [Wyrambik 1975]; 0.0069 mM for 3,4-dimethoxycinnamaldehyde [Wyrambik 1975]; 0.0072 mM for NADPH [Wyrambik 1975]; 0.0091 mM for p-coumaraldehyde [Wyrambik 1975]; 0.011 mM for coniferyl alcohol [Wyrambik 1975]; 0.022 mM for 3,4-dimethoxycinnamyl alcohol [Wyrambik 1975]; 0.026 mM for cinnamyl alcohol [Wyrambik 1975]; 0.05 mM for sinapyl alcohol [Wyrambik 1975]; 0.057 mM for p-coumaryl alcohol [Wyrambik 1975]
Specific activity in Glycine max: 3.86 µmol/min/mg [Wyrambik 1975]; 56.4 µmol/min/mg [Wyrambik 1979]
Source tissue in Glycine max: cell suspension culture [Wyrambik 1975, Wyrambik 1979]
Subunits in Glycine max: dimer (SDS-PAGE) [Wyrambik 1979]
Molecular weight in Glycine max: 69000 Da (gel filtration) [Wyrambik 1975]
pH optimum in Glycine max: 6.5 (coniferyl aldehyde reduction) [Wyrambik 1975]; 8.8 (coniferyl alcohol oxidation) [Wyrambik 1975]
pH range in Glycine max: 6-8 (coniferyl aldehyde reduction, pH 6.0: about 70% of activity maximum, pH 8.0: about 30% of activity maximum) [Wyrambik 1975]; 7.2-9.7 (coniferyl alcohol oxidation, pH 7.2: about 40% of activity maximum, pH 9.7: about 35% of activity maximum) [Wyrambik 1975]
Storage in Glycine max: -20°C, 42 mM 2-mercaptoethanol, 10% ethylene glycol, 5 months [Wyrambik 1975]
Purification in Glycine max: var. Mandarin [Wyrambik 1975, Wyrambik 1979]

Protein in Forsythia suspensa: studied in [Mansell 1974, Klischies 1978]
Reaction and mechanism in Forsythia suspensa: cinnamyl alcohol + NADP+ = cinnamaldehyde + NADPH + H+ (A-specific enzyme) [Mansell 1974]; cinnamyl alcohol + NADP+ = cinnamaldehyde + NADPH + H+ (acts stereospecifically on the pro-R-hydrogen atom of coniferyl alcohol) [Klischies 1978]
Substrates and products in Forsythia suspensa: 2,4-dimethylcinnamyl alcohol + NADP+ -> 2,4-dimethylcinnamaldehyde + NADPH [Mansell 1974]; 3,4-dimethoxycinnamyl alcohol + NADP+ -> 3,4-dimethoxycinnamaldehyde + NADPH [Mansell 1974]; 3,4-methylenedioxycinnamyl alcohol + NADP+ -> 3,4-methylenedioxycinnamaldehyde + NADPH [Mansell 1974]; 4-bromocinnamyl alcohol + NADP+ -> 4-bromocinnamaldehyde + NADPH [Mansell 1974]; 4-chlorocinnamyl alcohol + NADP+ -> 4-chlorocinnamaldehyde + NADPH [Mansell 1974]; 4-methoxycinnamyl alcohol + NADP+ -> 4-methoxycinnamaldehyde + NADPH [Mansell 1974]; 4-methylcinnamyl alcohol + NADP+ -> 4-methylcinnamaldehyde + NADPH [Mansell 1974]; cinnamyl alcohol + NADP+ -> cinnamaldehyde + NADPH [Mansell 1974]; coniferyl alcohol + NADP+ -> coniferyl aldehyde + NADPH + H+ [Mansell 1974, Klischies 1978]; not: methanol, ethanol, n-propanol, n-butanol, isobutanol, geraniol, various aromatic alcohols (e.g. salicyl alcohol, vanillyl alcohol, piperonyl alcohol) [Mansell 1974]; p-coumaryl alcohol + NADP+ -> p-coumaraldehyde + NADPH [Mansell 1974]
Cofactors in Forsythia suspensa: NADP+ (A-specific) [Mansell 1974, Klischies 1978]
KM in Forsythia suspensa: 0.032 mM for coniferyl alcohol [Mansell 1974]; 0.034 mM for 4-methoxycinnamyl alcohol [Mansell 1974]; 0.036 mM for 3,4-dimethoxy-cinnamyl alcohol [Mansell 1974]; 0.132 mM for p-coumaryl alcohol [Mansell 1974]; 0.156 mM for cinnamyl alcohol [Mansell 1974]
Specific activity in Forsythia suspensa: 3.5 µmol/min/mg [Mansell 1974]
Source tissue in Forsythia suspensa: stem (young section) [Mansell 1974, Klischies 1978]
Molecular weight in Forsythia suspensa: 80000 Da [Mansell 1974]
pH optimum in Forsythia suspensa: 7.6 (aldehyde reduction) [Mansell 1974]; 8.8 (alcohol oxidation) [Mansell 1974]
Temperature optimum in Forsythia suspensa: 40 °C [Mansell 1974]
pH stability in Forsythia suspensa: 6.8 (unstable below) [Mansell 1974]; 6.8-8.4 (maximum stability) [Mansell 1974]
Thermal stability in Forsythia suspensa: 40 °C (rapid inactivation above) [Mansell 1974]
Stability in Forsythia suspensa: freezing of glycerol containing fractions causes 50% loss of activity after 24 h [Mansell 1974]; glycerol stabilizes [Mansell 1974]
Storage in Forsythia suspensa: -18°C, 20 or 50% glycerol, several months [Mansell 1974]

Protein in Eucalyptus gunnii: studied in [Lauvergeat 1995, Goffner 1998]
Natural substrates and products in Eucalyptus gunnii: enzyme involved in lignification in vascular plants [Lauvergeat 1995]
Substrates and products in Eucalyptus gunnii: cinnamaldehyde + NADH + H+ -> cinnamyl alcohol + NAD+ [Lauvergeat 1995]; coniferyl alcohol + NADP+ -> coniferyl aldehyde + NADPH + H+ [Lauvergeat 1995, Goffner 1998]; substituted and unsubstituted benzaldehydes [Goffner 1998]; p-coumaryl alcohol + NADP+ -> p-coumaraldehyde + NADPH [Goffner 1998]
Cofactors in Eucalyptus gunnii: NAD+ [Lauvergeat 1995]; NADP+ [Lauvergeat 1995]; NADPH [Lauvergeat 1995]
Inhibitors (-) in Eucalyptus gunnii: adenosine 2',5'-diphosphate [Lauvergeat 1995]; adenosine 5'-monophosphate (IC50: 1.58 mM with NADP+ and 0.74 mM with NAD+) [Lauvergeat 1995]
Ki in Eucalyptus gunnii: 0.011 mM for adenosine 2',5'-diphosphate (with NAD+) [Lauvergeat 1995]; 0.1 mM for adenosine 2',5'-diphosphate (with NADP+) [Lauvergeat 1995]; 0.45 mM for adenosine 2',5'-diphosphate (with NADH) [Lauvergeat 1995]
IC50 in Eucalyptus gunnii: 1.58 mM for adenosine 5'-monophosphate (IC50: 1.58 mM with NADP+ and 0.74 mM with NAD+) [Lauvergeat 1995]
KM in Eucalyptus gunnii: 0.0014 mM for coniferyl alcohol (with NADP+) [Lauvergeat 1995]; 0.0038 mM for NADP+ [Lauvergeat 1995]; 0.0058 mM for NADPH [Lauvergeat 1995]; 0.241 mM for coniferyl alcohol (with NAD+) [Lauvergeat 1995]; 1.23 mM for NAD+ [Lauvergeat 1995]
kcat in Eucalyptus gunnii: 0.0242 s-1 for NAD+ [Lauvergeat 1995]; 0.0555 s-1 for NADP+ [Lauvergeat 1995]; 0.49 s-1 for NADPH [Lauvergeat 1995]
Specific activity in Eucalyptus gunnii: 0.33 µmol/min/mg (recombinant enzyme, with NAD+ as cofactor) [Lauvergeat 1995]; 0.39 µmol/min/mg (S212D mutant, with NAD+ as cofactor) [Lauvergeat 1995]; 1.67 µmol/min/mg (S212D mutant, with NADP+ as cofactor) [Lauvergeat 1995]; 4.7 µmol/min/mg (recombinant enzyme, with NADP+ as cofactor) [Lauvergeat 1995]
Variants in Eucalyptus gunnii: S212D (site-directed mutagenesis and overexpression in Escherichia coli) [Lauvergeat 1995]
Molecular weight in Eucalyptus gunnii: 35790 Da (calculated from cDNA sequence) [Goffner 1998]

Protein in Panicum virgatum: E2DIF4, E2DIF5 (E2DIF4: isoform CAD1; E2DIF5: isoform CAD2) [Saathoff 2011]
Substrates and products in Panicum virgatum: coniferyl alcohol + NADP+ <=> coniferyl aldehyde + NADPH + H+ [Saathoff 2011]; coniferyl aldehyde + NADPH + H+ <=> coniferyl alcohol + NADP+ [Saathoff 2011]; coumaryl alcohol + NADP+ -> coumaraldehyde + NADPH + H+ [Saathoff 2011]; sinapyl alcohol + NADP+ <=> sinapyl aldehyde + NADPH + H+ [Saathoff 2011]; sinapyl aldehyde + NADPH + H+ <=> sinapyl alcohol + NADP+ [Saathoff 2011]
KM in Panicum virgatum: 0.00098 mM for coniferyl alcohol (pH not specified in the publication, temperature not specified in the publication) [Saathoff 2011]; 0.0038 mM for coniferyl aldehyde (pH not specified in the publication, temperature not specified in the publication) [Saathoff 2011]; 0.0042 mM for coumaryl alcohol (pH not specified in the publication, temperature not specified in the publication) [Saathoff 2011]; 0.0095 mM for sinapyl aldehyde (pH not specified in the publication, temperature not specified in the publication) [Saathoff 2011]; 0.0109 mM for coniferyl aldehyde (pH not specified in the publication, temperature not specified in the publication) [Saathoff 2011]; 0.0145 mM for sinapyl aldehyde (pH not specified in the publication, temperature not specified in the publication) [Saathoff 2011]; 0.0156 mM for sinapyl alcohol (pH not specified in the publication, temperature not specified in the publication) [Saathoff 2011]
kcat in Panicum virgatum: 13.2 s-1 for coniferyl alcohol (pH not specified in the publication, temperature not specified in the publication) [Saathoff 2011]; 24.7 s-1 for coumaryl alcohol (pH not specified in the publication, temperature not specified in the publication) [Saathoff 2011]; 46.4 s-1 for sinapyl alcohol (pH not specified in the publication, temperature not specified in the publication) [Saathoff 2011]; 99.6 s-1 for coniferyl aldehyde (pH not specified in the publication, temperature not specified in the publication) [Saathoff 2011]; 138 s-1 for coniferyl aldehyde (pH not specified in the publication, temperature not specified in the publication) [Saathoff 2011]; 195 s-1 for sinapyl aldehyde (pH not specified in the publication, temperature not specified in the publication) [Saathoff 2011]; 196 s-1 for sinapyl aldehyde (pH not specified in the publication, temperature not specified in the publication) [Saathoff 2011]
kcat/KM in Panicum virgatum: 2980 mM-1 s-1 for sinapyl alcohol (pH not specified in the publication, temperature not specified in the publication) [Saathoff 2011]; 5880 mM-1 s-1 for coumaryl alcohol (pH not specified in the publication, temperature not specified in the publication) [Saathoff 2011]; 10200 mM-1 s-1 for coniferyl aldehyde (pH not specified in the publication, temperature not specified in the publication) [Saathoff 2011]; 13400 mM-1 s-1 for coniferyl alcohol (pH not specified in the publication, temperature not specified in the publication) [Saathoff 2011]; 13600 mM-1 s-1 for sinapyl aldehyde (pH not specified in the publication, temperature not specified in the publication) [Saathoff 2011]; 20500 mM-1 s-1 for sinapyl aldehyde (pH not specified in the publication, temperature not specified in the publication) [Saathoff 2011]; 35800 mM-1 s-1 for coniferyl aldehyde (pH not specified in the publication, temperature not specified in the publication) [Saathoff 2011]
Names used in Panicum virgatum: CAD1 [Saathoff 2011]; CAD2 [Saathoff 2011]

Protein in Phaseolus vulgaris: studied in [Walter 1988]; with a high-molecular-mass elicitor preparation heat-released from mycelial cell walls [Grand 1987]; cv Monel [Grima-Pettenati 1994]
Natural substrates and products in Phaseolus vulgaris: final step in a branch of phenylpropanoid synthesis specific for production of lignin monomers [Walter 1988]
Substrates and products in Phaseolus vulgaris: benzyl alcohol + NADP+ <=> benzaldehyde + NADPH + H+ [Grima-Pettenati 1994]; coniferyl alcohol + NADP+ <=> coniferyl aldehyde + NADPH + H+ [Grima-Pettenati 1994]; p-coumaryl alcohol + NADP+ <=> p-coumaraldehyde + NADPH [Grima-Pettenati 1994]; sinapyl alcohol + NADP+ <=> sinapaldehyde + NADPH [Grima-Pettenati 1994]
KM in Phaseolus vulgaris: 0.0025 mM for coniferyl aldehyde (CAD2 isoform) [Grima-Pettenati 1994]; 0.005 mM for sinapyl aldehyde (CAD2 isoform) [Grima-Pettenati 1994]; 0.027 mM for coniferyl aldehyde (CAD1 isoform) [Grima-Pettenati 1994]; 0.035 mM for sinapyl aldehyde (CAD1 isoform) [Grima-Pettenati 1994]; 0.14 mM for coniferyl alcohol (CAD2 isoform) [Grima-Pettenati 1994]; 0.24 mM for sinapyl alcohol (CAD2 isoform) [Grima-Pettenati 1994]; 0.27 mM for p-coumaryl alcohol (CAD1 isoform) [Grima-Pettenati 1994]; 0.52 mM for coniferyl alcohol (CAD1 isoform) [Grima-Pettenati 1994]; 0.56 mM for sinapyl alcohol (CAD1 isoform) [Grima-Pettenati 1994]; 1 mM for benzyl alcohol (CAD1 isoform) [Grima-Pettenati 1994]; 1 mM for benzyl alcohol (isoform CAD1, pH and temperature not specified in the publication) [Grima-Pettenati 1994]; 2.6 mM for benzyl alcohol (CAD2 isoform) [Grima-Pettenati 1994]; 2.6 mM for benzyl alcohol (isoform CAD2, pH and temperature not specified in the publication) [Grima-Pettenati 1994]
Specific activity in Phaseolus vulgaris: 0.0034 µmol/min/mg (crude extract from bean pods) [Grima-Pettenati 1994]
Source tissue in Phaseolus vulgaris: pod [Grima-Pettenati 1994]
Subunits in Phaseolus vulgaris: x * 65000, SDS-PAGE [Grand 1987]
Molecular weight in Phaseolus vulgaris: 65000 Da (x * 65000, SDS-PAGE) [Grand 1987]; 34000 Da (SDS-PAGE, isoform CAD1) [Grima-Pettenati 1994]; 40000 Da (SDS-PAGE, isoform CAD2) [Grima-Pettenati 1994]
Purification in Phaseolus vulgaris: two isoforms [Grima-Pettenati 1994]

Protein in Liriodendron tulipifera: studied in [Kutsuki 1982, Mansell 1974]; G3DSC5 [Xu 2013]
Natural substrates and products in Liriodendron tulipifera: one of the regulating enzymes which controls the formation of guaiacyl and syringyl lignins [Kutsuki 1982]
Substrates and products in Liriodendron tulipifera: coniferyl alcohol + NADP+ <=> coniferyl aldehyde + NADPH + H+ [Kutsuki 1982]; sinapyl alcohol + NADP+ <=> sinapaldehyde + NADPH [Kutsuki 1982]; coniferyl alcohol + NADP+ -> coniferyl aldehyde + NADPH + H+ [Mansell 1974]
Cofactors in Liriodendron tulipifera: NADPH [Kutsuki 1982]
Metals and ions in Liriodendron tulipifera: Zn2+ (required, the enzyme contains two Zn binding domains) [Xu 2013]
Specific activity in Liriodendron tulipifera: overview [Mansell 1974]
Function in Liriodendron tulipifera: evolution (LtuCAD is a member of a multigene family that belongs to the medium-chain dehydrogenase/reductase superfamily. Sequence identity and similarity among Arabidopsis thaliana and Liriodendron tulipifera CAD protein homologues, overview) [Xu 2013]; metabolism (cinnamyl alcohol dehydrogenase (CAD) is a key enzyme in lignin biosynthesis and catalyzes the final step in the synthesis of monolignols) [Xu 2013]; physiological function (When expressed in the Arabidopsis cad4 cad5 double mutant, LtuCAD1 is able to restore the total lignin content and decrease the S/G lignin ratio) [Xu 2013]
Source tissue in Liriodendron tulipifera: bud [Xu 2013]; hydathode [Xu 2013]; leaf (young and old, veins) [Xu 2013]; quantitative RT-PCR enzyme expression analysis. LtuCAD1 is differentially expressed in vascular tissues [Xu 2013]; petiole (young) [Xu 2013]; phloem [Xu 2013]; root (mature) [Xu 2013]; sepal [Xu 2013]; silique [Xu 2013]; stamen filament [Xu 2013]; stem [Xu 2013]; xylem (LtuCAD1 has the highest expression level in xylem) [Xu 2013]
Cloning in Liriodendron tulipifera: gene LtuCAD1, phylogenetic analysis, quantitative RT-PCR enzyme expression analysis, when expressed in the Arabidopsis cad4/cad5 double mutant, LtuCAD1 is able to restore the total lignin content and decrease the S/G lignin ratio, recombinant expressionof the CAD1 gene driven by a CaMV 35S promoter in Arabidopsis thaliana Col-0 using the Agrobacterium tumefaciens strain GV13001 for transfection [Xu 2013]
Names used in Liriodendron tulipifera: CAD [Xu 2013]; cinnamyl alcohol dehydrogenase [Xu 2013]; LtuCAD1 [Xu 2013]

Protein in Nicotiana tabacum: CAD1-7 (Q5D4P8), CAD1-1 (Q5D4P9) (CAD1-7 (Q5D4P8): gene CAD1-7; cv. Samsun NN; CAD1-1 (Q5D4P9): CAD1-1; cv. Samsun NN) [Damiani 2005]; studied in [Dauwe 2007]
Natural substrates and products in Nicotiana tabacum: coniferyl aldehyde + NADPH <=> coniferyl alcohol + NADP+ (CAD1 and CAD2 are involved in biosynthesis of coniferyl alcohol in Nicotiana tabacum) [Damiani 2005]
Substrates and products in Nicotiana tabacum: coniferyl aldehyde + NADPH <=> coniferyl alcohol + NADP+ [Damiani 2005]; mo activity with sinapyl aldehyde [Damiani 2005]; no activity with sinapaldehyde [Damiani 2005]
Cofactors in Nicotiana tabacum: NADP+ [Damiani 2005]; NADPH [Damiani 2005]
KM in Nicotiana tabacum: 0.031 mM for coniferyl aldehyde (pH 8.8, 30°C, recombinant CAD1-7) [Damiani 2005]; 0.053 mM for coniferyl aldehyde (pH 10.5, 30°C, recombinant CAD1-1) [Damiani 2005]; 0.247 mM for coniferyl alcohol (pH 6.25, 30°C, recombinant CAD1-1) [Damiani 2005]; 0.325 mM for coniferyl alcohol (pH 6.25, 30°C, recombinant CAD1-7) [Damiani 2005]
kcat in Nicotiana tabacum: 0.17 s-1 for coniferyl aldehyde (pH 10.5, 30°C, recombinant CAD1-1) [Damiani 2005]; 0.24 s-1 for coniferyl aldehyde (pH 8.8, 30°C, recombinant CAD1-7) [Damiani 2005]; 0.43 s-1 for coniferyl alcohol (pH 6.25, 30°C, recombinant CAD1-1) [Damiani 2005]; 0.99 s-1 for coniferyl alcohol (pH 6.25, 30°C, recombinant CAD1-7) [Damiani 2005]
Variants in Nicotiana tabacum: construction of transgenic tobacco plants with reduced expression of CAD1 by RNAi displaying normal growth and development and slight effects on lignin production, but the xylem shows an altered content in phenolic lignin forming compounds, metanolic profiling [Damiani 2005]; construction of transgenic tobacco plants with reduced expression of CAD1 by RNAi, transformation using the Agrobacterium tumefaciens system, the transgenic plants display normal growth and development and slight effects on lignin production, but the xylem shows an altered content in lignin forming compounds, metanolic profiling by gas and liquid chromatography mass spectrometry [Damiani 2005]; study in the xylem of tobacco plants in which the expression of cinnamoyl CoA reductase, cinnamyl alcohol dehydrogenase or both are downregulated in order to map the metabolic sphere of influence of the perturbation of lignification. Cinnamyl alcohol dehydrogenase downregulated tobacco is enriched in transcript of light- and cell-wall-related genes and its lignin incorporates more aldehydes. The strain accumulates strongly the substrates of the suppressed enzyme, coniferaldehyde and sinapaldehyde [Dauwe 2007]
pH optimum in Nicotiana tabacum: 6.25 (assay at, forward reaction) [Damiani 2005]; 8.8 (reverse reaction) [Damiani 2005]; 10.5 (reverse reaction) [Damiani 2005]
Temperature optimum in Nicotiana tabacum: 30 °C (assay at) [Damiani 2005]
Cloning in Nicotiana tabacum: gene CAD1-1, DNA and amino acid sequence determination and analysis, expression analysis, recombinant expression as GST-fusion enzyme in Escherichia coli strain BL21 [Damiani 2005]; gene CAD1-7, DNA and amino acid sequence determination and analysis, expression analysis, recombinant expression as GST-fusion enzyme in Escherichia coli strain BL21 [Damiani 2005]
Purification in Nicotiana tabacum: recombinant GST-fusion enzyme from Escherichia coli strain BL21 by glutathione affinity chromatography [Damiani 2005]
Names used in Nicotiana tabacum: CAD1 [Damiani 2005]; cinnamyl alcohol dehydrogenase 1 [Damiani 2005]

Protein in Populus x canadensis: studied in [Sarni 1984, Kutsuki 1982]
Natural substrates and products in Populus x canadensis: one of the regulating enzymes which controls the formation of guaiacyl and syringyl lignins [Kutsuki 1982]
Substrates and products in Populus x canadensis: coniferyl alcohol + NADP+ -> coniferyl aldehyde + NADPH + H+ [Sarni 1984]; p-coumaryl alcohol + NADP+ -> p-coumaraldehyde + NADPH [Sarni 1984]; sinapyl alcohol + NADP+ -> sinapaldehyde + NADPH [Sarni 1984]; coniferyl alcohol + NADP+ <=> coniferyl aldehyde + NADPH + H+ [Kutsuki 1982]; sinapyl alcohol + NADP+ <=> sinapaldehyde + NADPH [Kutsuki 1982]
Cofactors in Populus x canadensis: NADP+ [Sarni 1984]; NADPH [Kutsuki 1982]
Metals and ions in Populus x canadensis: Zn2+ (restores activity after incubation in buffer containing a divalent-cation exchange resin) [Sarni 1984]
KM in Populus x canadensis: 0.00077 mM for coniferaldehyde [Sarni 1984]; 0.0012 mM for p-coumaraldehyde [Sarni 1984]; 0.0048 mM for sinapaldehyde [Sarni 1984]; 0.008 mM for NADPH [Sarni 1984]
Specific activity in Populus x canadensis: 1.71 µmol/min/mg [Sarni 1984]
Subunits in Populus x canadensis: dimer (2 * 40000, SDS-PAGE) [Sarni 1984]
Molecular weight in Populus x canadensis: 40000 Da (2 * 40000, SDS-PAGE) [Sarni 1984]; 70000 Da (gel filtration) [Sarni 1984]
pH optimum in Populus x canadensis: 6 (reduction of coniferyl aldehyde, KH2PO4/Na2HPO4 buffer) [Sarni 1984]; 7 (reduction of coniferyl aldehyde, Tris maleate/NaOH buffer) [Sarni 1984]
pH stability in Populus x canadensis: 7.5 (4°C, 1 week, 50% loss of activity) [Sarni 1984]
Stability in Populus x canadensis: 2-mercaptoethanol stabilizes [Sarni 1984]; 60% loss of activity after 20 h incubation in buffer containing a divalent cation-exchange resin [Sarni 1984]; dithiothreitol stabilizes [Sarni 1984]; ethylene glycol stabilizes [Sarni 1984]
Storage in Populus x canadensis: 4°C, mercaptoethanol, ethylene glycol, 1 month [Sarni 1984]

Protein in Saccharomyces cerevisiae: ScAdh6p [Valencia 2004]; studied in [Zucca 2009]
Reaction and mechanism in Saccharomyces cerevisiae: cinnamyl alcohol + NADP+ = cinnamaldehyde + NADPH + H+ (active site structure) [Valencia 2004]
Substrates and products in Saccharomyces cerevisiae: 2-propanol + NADP+ -> ? + NADPH + H+ (2-propanol can be also used in the cofactor recycling catalytic system as co-solvent like ethanol, but at the same time cinnamaldehyde conversion is lower (85%) and cinnamyl alcohol production is accordingly lower) [Zucca 2009]; cinnamaldehyde + NADH + H+ -> cinnamyl alcohol + NAD+ (cofactor recycling catalytic system in which ADH reduces cinnamaldehyde to cinnamyl alcohol (oxidizing NADH to NAD+). THe NAD+ produced is then recycled by ADH at expense of ethanol, which acts as co-solvent for both substrate and product, and is present in large excess to force the whole process toward cinnamaldehyde reduction. Also, elimination of the obtained dehydrogenation product acetaldehyde drives cinnamaldehyde reduction toward completion. 1-2 mM is the ideal starting cinnamaldehyde concentration) [Zucca 2009]
Cofactors in Saccharomyces cerevisiae: NADPH (dependent for, binding and specificity mechanism, interaction through Ser210, Arg211, and Lys215 and the terminal phosphate group) [Valencia 2004]; NADH [Zucca 2009]
Metals and ions in Saccharomyces cerevisiae: Zn2+ (2 zinc atoms per subunit) [Valencia 2004]
Inhibitors (-) in Saccharomyces cerevisiae: cinnamaldehyde (substrate inhibition mediated by cinnamaldehyde concentrations far from the Km value of 0.46 mM, which does not allow for excessively increasing the starting cinnamaldehyde concentration, since the process yield may be greatly affected) [Zucca 2009]
KM in Saccharomyces cerevisiae: 0.071 mM for NADH [Zucca 2009]; 0.46 mM for cinnamaldehyde [Zucca 2009]
Subunits in Saccharomyces cerevisiae: analysis of the apo and holo enzyme structures [Valencia 2004]
pH optimum in Saccharomyces cerevisiae: 6 (optimum for cinnamaldehyde reduction, whereas oxidation of ethanol and 2-propanol is best accomplished at pH 9, pH 7 is a satisfactory compromise) [Zucca 2009]
pH stability in Saccharomyces cerevisiae: 7 (no significant activity loss up to 24 h) [Zucca 2009]
Thermal stability in Saccharomyces cerevisiae: 30-40 °C (up to 30°C, retains all initial catalytic activity, only 18% activity is lost at 40°C, at 60°C 100% loss of activity) [Zucca 2009]
Crystal structure in Saccharomyces cerevisiae: 10 mg/ml purified recombinant enzyme, hanging drop vapour diffusion method, 0.001 ml of both protein and reservoir solution, the latter containing 1. 1.6 M ammonium sulfate, 0.1 M HEPES, pH 7.0, or 2.30% w/v PEG 4000, 0.1 M Tris-HCl, pH 8.5, room temperature, about 1 week, trigonal or monoclinic crystals, X-ray diffraction structure determination and analysis at 3.1 A resolution [Valencia 2004]
Cloning in Saccharomyces cerevisiae: overexpression in strain BL9 [Valencia 2004]
Purification in Saccharomyces cerevisiae: recombinant enzyme from strain BL9 by DEAE ion exchange, Red-Sepharose, and gel filtration chromatography [Valencia 2004]
Application in Saccharomyces cerevisiae: industry (cofactor recycling catalytic system reveals both 100% selectivity and aldehyde conversion within 3 h by usage of ADH, which provides an inexpensive overall process) [Zucca 2009]
Names used in Saccharomyces cerevisiae: CAD [Valencia 2004]; cinnamyl alcohol dehydrogenase [Valencia 2004]; ScAdh6p [Valencia 2004]; ADH [Zucca 2009]; alcohol dehydrogenase [Zucca 2009]

Protein in Populus trichocarpa: studied in [Barakat 2009]
Substrates and products in Populus trichocarpa: CAD4 and CAD10 possess transcription factor binding motifs involved in development and in response to various stresses. CAD1, CAD2, CAD10, and CAD11 possess promoter motifs involved in the response to fungal elicitors. CAD2, CAD4, CAD5, CAD7, CAD9, rCAD10 and CAD16 possess motifs involved in response to wounding, herbivore stress, as well as other stresses [Barakat 2009]
Localisation in Populus trichocarpa: 14 of the 15 CAD genes are distributed on duplicated regions [Barakat 2009]
Source tissue in Populus trichocarpa: bark (all CAD genes expressed, but at different levels. Very low expression of CAD7) [Barakat 2009]; leaf (all CAD genes expressed, but at different levels. CAD13, CAD7,CAD12 are most highly expressed in leaves. CAD9 is preferentially expressed in leaves and xylem) [Barakat 2009]; CAD2, CAD3, CAD5, CAD6, CAD11, CAD14, CAD15 show no significant expression differences between tissues [Barakat 2009]; petiole (all CAD genes expressed, but at different levels) [Barakat 2009]; xylem (all CAD genes expressed, but at different levels. CAD4 and CAD10 are strongly expressed in xylem, with CAD10 more expressed. CAD4 and CAD10 are 100 times more highly expressed than the other CAD genes. Very low expression of CAD7. CAD9 is preferentially expressed in leaves and xylem) [Barakat 2009]
Names used in Populus trichocarpa: CAD1 [Barakat 2009]; CAD10 [Barakat 2009]; CAD11 [Barakat 2009]; CAD12 [Barakat 2009]; CAD13 [Barakat 2009]; CAD14 [Barakat 2009]; CAD15 [Barakat 2009]; CAD2 [Barakat 2009]; CAD3 [Barakat 2009]; CAD4 [Barakat 2009]; CAD5 [Barakat 2009]; CAD6 [Barakat 2009]; CAD7 [Barakat 2009]; CAD8 [Barakat 2009]; CAD9 [Barakat 2009]; cinnamyl alcohol dehydrogenase [Barakat 2009]

References:
[Sarni 1984] Sarni, F.; Grand, C.; Boudet, A.M. Purification and properties of cinnamoyl-CoA reductase and cinnamyl alcohol dehydrogenase from poplar stems (Populus X euramericana) (1984), Eur. J. Biochem., 139, 259-265.
[Wyrambik 1975] Wyrambik, D.; Grisebach, H. Purification and properties of isoenzymes of cinnamyl-alcohol dehydrogenase from soybean-cell-suspension cultures (1975), Eur. J. Biochem., 59, 9-15.
[Walter 1988] Walter, M.H.; Grima-Pettenati, J.; Grand, C.; Boudet, A.M.; Lamb, C.J. Cinnamyl-alcohol dehydrogenase, a molecular marker specific for lignin synthesis: cDNA cloning and mRNA induction by fungal elicitor (1988), Proc. Natl. Acad. Sci. USA, 85, 5546-5550.
[Grand 1987] Grand, C.; Sarni, F.; Lamb, C.J. Rapid induction by fungal elicitor of the synthesis of cinnamyl-alcohol dehydrogenase, a specific enzyme of lignin synthesis (1987), Eur. J. Biochem., 169, 73-77.
[Kutsuki 1982] Kutsuki, H.; Shimada, M.; Higuchi, T. Regulatory role of cinnamyl alcohol dehydrogenase in the formation of guaiacyl and syringyl lignins (1982), Phytochemistry, 21, 19-23.
[Mansell 1974] Mansell, R.L.; Gross, G.G.; Stöckigt, J.; Franke, H.; Zenk, M.H. Purification and properties of cinnamyl alcohol dehydrogenase from higher plants involved in lignin biosynthesis (1974), Phytochemistry, 13, 2427-2435.
[Wyrambik 1979] Wyrambik, D.; Grisebach, H. Enzymic synthesis of lignin precursors. Further studies on cinnamyl-alcohol dehydrogenase from soybean-cell-suspension cultures (1979), Eur. J. Biochem., 97, 503-509.
[Klischies 1978] Klischies, M.; Stöckigt, J.; Zenk, M.H. Stereospecificity of cinnamoyl alcohol dehydrogenase and synthesis of stereospecifically labelled coniferyl alcohol (1978), Phytochemistry, 17, 1523-1525.
[Lauvergeat 1995] Lauvergeat, V.; Kennedy, K.; Feuillet, C.; McKie, J.H.; Gorrichon, L.; Baltas, M.; Boudet, A.M.; Grima-Pettenati, J.; Douglas, K.T. Site-directed mutagenesis of a serine residue in cinnamyl alcohol dehydrogenase, a plant NADPH-dependent dehydrogenase, affects the specificity for the coenzyme (1995), Biochemistry, 34, 12426-12434.
[Grima-Pettenati 1994] Grima-Pettenati, J.; Campargue, C.; Boudet, A.; Boudet, A.M. Purification and characterization of cinnamyl alcohol dehydrogenase isoforms from Phaseolus vulgaris (1994), Phytochemistry, 37, 941-947.
[Goffner 1998] Goffner, D.; Van Doorsselaere, J.; Yahiaoui, N.; Samaj, J.; Grima-Pettenati, J.; Boudet, A.M. A novel aromatic alcohol dehydrogenase in higher plants: molecular cloning and expression (1998), Plant Mol. Biol., 36, 755-765.
[Valencia 2004] Valencia, E.; Larroy, C.; Ochoa, W.F.; Pares, X.; Fita, I.; Biosca, J.A. Apo and Holo structures of an NADP(H)-dependent cinnamyl alcohol dehydrogenase from Saccharomyces cerevisiae (2004), J. Mol. Biol., 341, 1049-1062.
[Damiani 2005] Damiani, I.; Morreel, K.; Danoun, S.; Goeminne, G.; Yahiaoui, N.; Marque, C.; Kopka, J.; Messens, E.; Goffner, D.; Boerjan, W.; Boudet, A.M.; Rochange, S. Metabolite profiling reveals a role for atypical cinnamyl alcohol dehydrogenase CAD1 in the synthesis of coniferyl alcohol in tobacco xylem (2005), Plant Mol. Biol., 59, 753-769.
[Dauwe 2007] Dauwe, R.; Morreel, K.; Goeminne, G.; Gielen, B.; Rohde, A.; Van Beeumen, J.; Ralph, J.; Boudet, A.M.; Kopka, J.; Rochange, S.F.; Halpin, C.; Messens, E.; Boerjan, W. Molecular phenotyping of lignin-modified tobacco reveals associated changes in cell-wall metabolism, primary metabolism, stress metabolism and photorespiration (2007), Plant J., 52, 263-285.
[Zucca 2009] Zucca, P.; Littarru, M.; Rescigno, A.; Sanjust, E. Cofactor recycling for selective enzymatic biotransformation of cinnamaldehyde to cinnamyl alcohol (2009), Biosci. Biotechnol. Biochem., 73, 1224-1226.
[Barakat 2009] Barakat, A.; Bagniewska-Zadworna, A.; Choi, A.; Plakkat, U.; DiLoreto, D.S.; Yellanki, P.; Carlson, J.E. The cinnamyl alcohol dehydrogenase gene family in Populus: phylogeny, organization, and expression (2009), BMC Plant Biol., 9, 26.
[Saathoff 2011] Saathoff, A.; Tobias, C.; Sattler, S.; Haas, E.; Twigg, P.; Sarath, G. Switchgrass contains two cinnamyl alcohol dehydrogenases involved in lignin formation (2011), Bioenergy Res., 4, 120-133.
[Nishimura 2011] Nishimura, M.; Kohno, K.; Nishimura, Y.; Inagaki, M.; Davies, J. Characterization of two isozymes of coniferyl alcohol dehydrogenase from Streptomyces sp. NL15-2K (2011), Biosci. Biotechnol. Biochem., 75, 1770-1777.
[Xu 2013] Xu, Y.; Thammannagowda, S.; Thomas, T.; Azadi, P.; Schlarbaum, S.; Liang, H. LtuCAD1 is a cinnamyl alcohol dehydrogenase ortholog involved in lignin biosynthesis in Liriodendron tulipifera L., a basal angiosperm timber species (2013), Plant Mol. Biol. Rep., 31, 1089-1099.